L-Isoleucine (cpd00322) in ModelSEED biochemistry

formula C6H13NO2, charge 0, mass 131.0; SMILES CC[C@H](C)[C@H]([NH3+])C(=O)[O-]; InChIKey AGPKZVBTJJNPAG-WHFBIAKZSA-N

Synonyms: (2S,3S)-2-ammonio-3-methylpentanoate; (2S,3S)-2-azaniumyl-3-methylpentanoate; 2-Amino-3-methylvaleric acid; I; L-ile; ile; iso-leucine; l-iso-leucine

KEGG C00407; MetaCyc ILE; ChEBI 58045; BiGG ile__L

Formed in:
- L-Valine + 3MOP <=> 3-Methyl-2-oxobutanoate + L-Isoleucine (rxn01577, EC 2.6.1.32)
- H2O [inside] + ATP [inside] + L-Isoleucine [outside] => ADP [inside] + Phosphate [inside] + H+ [inside] + L-Isoleucine [inside] (rxn05179, EC 3.6.3.22)
- L-Isoleucine [outside] + Na+ [outside] <=> L-Isoleucine [inside] + Na+ [inside] (rxn05241)
- H+ [outside] + L-Isoleucine [outside] <=> H+ [inside] + L-Isoleucine [inside] (rxn05244)
- L-Isoleucine [inside] <=> L-Isoleucine [outside] (rxn08747)
- H+ [outside] + Isoleucine [outside] <=> H+ [inside] + L-Isoleucine [inside] (rxn11110)
- L-Tryptophan + 3MOP <=> Indolepyruvate + L-Isoleucine (rxn11203)
- L-Tyrosine + 3MOP <=> L-Isoleucine + p-hydroxyphenylpyruvate (rxn11207)
- L-Phenylalanine + 3MOP <=> Phenylpyruvate + L-Isoleucine (rxn11210)
- L-Methionine + 3MOP <=> L-Isoleucine + 4-methylthio 2-oxobutyrate (rxn11347)
- H+ [outside] + L-Isoleucine [inside] <=> H+ [inside] + L-Isoleucine [outside] (rxn13321)
- H2O + (+)-7-iso-JA-L-Ile <=> L-Isoleucine + (+)-7-Isojasmonic acid (rxn41644, EC 3.5.1.127)
- H2O + (3R, 7S)-12-OH-JA-Ile <=> L-Isoleucine + Z-12-hydroxyjasmonate (rxn44634)
- H2O + N-(9Z-octadecenoyl)-L-isoleucine <=> L-Isoleucine + Oleate (rxn53153)
- H2O + beta-casomorphin-7 <=> L-Isoleucine + beta-casomorphin-6 (rxn55489)
- H2O + neocasomorphin <=> L-Isoleucine + neocasomorphin-(1-5) (rxn55496)
- H2O + H+ + an N-(fatty acyl)-L-isoleucine <=> Carboxylic acid + L-Isoleucine (rxn55631)
Consumed in:
- H2O + NAD + L-Isoleucine <=> NADH + NH3 + H+ + 3MOP (rxn01573, EC 1.4.1.9)
- H2O + O2 + L-Isoleucine => NH3 + H2O2 + 3MOP (rxn01574, EC 1.4.3.2)
- 2-Oxoglutarate + L-Isoleucine <=> L-Glutamate + 3MOP (rxn01575, EC 2.6.1.42)
- 2 L-Isoleucine + Retronecine <=> Senecionine (rxn04557)
- 0.4928 L-Glutamate + 0.7723 Glycine + 0.5051 L-Alanine + 0.6114 L-Lysine + 0.2801 L-Aspartate + 0.3653 L-Arginine + 0.4928 L-Glutamine + 0.4091 L-Serine + 0.2145 L-Methionine + 0.1028 L-Tryptophan + 0.3329 L-Phenylalanine + 0.2097 L-Tyrosine + 0.1073 L-Cysteine + 0.6555 L-Leucine + 0.1546 L-Histidine + 0.3041 L-Proline + 0.2801 L-Asparagine + 0.5807 L-Valine + 0.3526 L-Threonine + 0.5107 L-Isoleucine <=> Protein (rxn05296)
- ATP + L-Isoleucine + tRNA(Ile) <=> PPi + AMP + H+ + L-Isoleucyl-tRNA(Ile) (rxn06440, EC 6.1.1.5)
- H2O + NAD + L-Isoleucine <=> NADH + NH3 + H+ + (R)-2-Oxo-3-methylpentanoate (rxn09896, EC 1.4.1.9)
- ATP + L-Alanine + L-Isoleucine <=> ADP + Phosphate + H+ + Ala-Ile (rxn09905)
- ATP + L-Serine + L-Isoleucine <=> ADP + Phosphate + H+ + Ser-Ile (rxn09906)
- 430.6 ATP + 3.6 L-Glutamate + 9.2 Glycine + 8.6 L-Alanine + 7.2 L-Lysine + 3.1 L-Aspartate + 4.1 L-Arginine + 6.4 L-Glutamine + 5.1 L-Serine + 2.5 L-Methionine + 1.7 L-Tryptophan + 3.8 L-Phenylalanine + 2.7 L-Tyrosine + 3.4 L-Cysteine + 8.7 L-Leucine + 1.5 L-Histidine + 3.5 L-Proline + 5.9 L-Asparagine + 7.2 L-Valine + 5.6 L-Threonine + 6.1 L-Isoleucine <=> 430.6 ADP + 430.6 Phosphate + 100 PROT (rxn11295)
- ATP [inside] + L-Isoleucine [outside] + tRNA(Ile) [inside] <=> PPi [inside] + AMP [inside] + H+ [outside] + L-Isoleucyl-tRNA(Ile) [inside] (rxn13019)
- L-Isoleucine + 2,3-Dehydro-UWM6 => H2O + CO2 + Jadomycin A (rxn16185)
- 2 NADPH + 2 O2 + 2 H+ + L-Isoleucine => 3 H2O + 2 NADP + CO2 + 2-methylbutanal oxime (rxn16240, EC 1.14.13.117)
- 2 NADPH + 2 O2 + 2 H+ + L-Isoleucine => 3 H2O + 2 NADP + CO2 + (E)-2-methylbutanal oxime (rxn17073, EC 1.14.13.117)
- H2O + L-Isoleucine => NH3 + 2 H+ + 3MOP (rxn19922, EC 3.5.1.-)
- ATP + L-Isoleucine + ILE-tRNAs <=> PPi + AMP + H+ + Charged-ILE-tRNAs (rxn19948, EC 6.1.1.5)
- ATP + L-Isoleucine + Indoleacetate <=> PPi + AMP + H+ + IAA-Ile (rxn20904, EC 6.3.-.-)
- ATP + L-Isoleucine + Jasmonate <=> PPi + AMP + H+ + (-)-Jasmonoyl-L-isoleucine (rxn20909, EC 6.3.-.-)
- ATP + L-Isoleucine + Jasmonic-Acids <=> PPi + AMP + H+ + Jasmonoyl-Isoleucines (rxn20928, EC 6.3.-.-)
- L-Isoleucine + 3-(2-formyl-6-hydroxy-4-methylphenyl)-8-hydroxy-1,4-dioxonaphthalene-2-carboxylate <=> H2O + CO2 + H+ + Jadomycin A (rxn22293)
- NADPH + O2 + L-Isoleucine => H2O + NADP + 2-(hydroxyamino)-3-methylpentanoate (rxn25721)
- 2-Oxoglutarate + L-Isoleucine <=> L-Glutamate + 3-Methyl-2-oxopentanoate (rxn31232, EC 2.6.1.42)
- 0.378 L-Glutamate + 0.74 Glycine + 0.624 L-Alanine + 0.38 L-Lysine + 0.417 L-Aspartate + 0.319 L-Arginine + 0.529 L-Serine + 0.372 L-Methionine + 0.272 L-Tryptophan + 0.336 L-Phenylalanine + 0.307 L-Tyrosine + 0.423 L-Leucine + 0.358 L-Histidine + 0.483 L-Proline + 0.474 L-Valine + 0.467 L-Threonine + 0.423 L-Isoleucine + 0.231 L-Cystine <=> Amino acid (rxn31586)
- 1.527 L-Glutamate + 0.044 Glycine + 1.153 L-Alanine + 5.7e-05 L-Lysine + 0.414 L-Aspartate + 0.096 L-Arginine + 0.612 L-Serine + 0.123 L-Methionine + 0.004 L-Tryptophan + 0.313 L-Phenylalanine + 0.244 L-Tyrosine + 1.509 L-Leucine + 0.091 L-Histidine + 0.762 L-Proline + 0.249 L-Valine + 0.175 L-Threonine + 0.464 L-Isoleucine + 0.031 L-Cystine <=> Protein (rxn31601)
- L-Isoleucine <=> L-Isoleucine_biomass (rxn34284)
- ATP + L-Isoleucine + (+)-7-Isojasmonic acid <=> PPi + AMP + H+ + (+)-7-iso-JA-L-Ile (rxn37022, EC 6.3.-.-)
- O2 + 2-Oxoglutarate + L-Isoleucine => CO2 + Succinate + (4S)-4-Hydroxy-L-isoleucine (rxn40457, EC 1.14.11.45)
- ATP + L-Isoleucine + 3-{[(2E)-4-amino-4-oxobut-2-enoyl]amino}-L-alanine <=> ADP + Phosphate + H+ + N-[(2S)-3-{[(2E)-4-amino-4-oxobut-2-enoyl]amino}-2-methylpropanoyl]-L-isoleucine (rxn41705)
- ATP + L-Isoleucine + Jasmonate <=> PPi + AMP + H+ + (+)-7-iso-JA-L-Ile (rxn41782)
- L-Isoleucine <=> D-allo-isoleucine (rxn41813, EC 5.1.1.21)
- 3 ATP + L-Isoleucine + 9-N-methoxy-tryptophan + L-2-amino-8-oxodecanoate + CPD-17983 <=> 3 PPi + 3 AMP + 3 H+ + CPD-17982 (rxn42250)
- 2 O2 + L-Isoleucine + 2 Reduced flavin <=> 3 H2O + CO2 + 2 H+ + 2 Flavin + (E)-2-methylbutanal oxime (rxn44440, EC 1.14.14.39)
- ATP + Acetoacetyl-CoA + L-Isoleucine => CoA + PPi + AMP + 2 H+ + Tenuazonic acid (rxn44875, EC 6.3.2.50)
- O2 + L-Isoleucine + Reduced flavin <=> H2O + 2 H+ + Flavin + 2-(hydroxyamino)-3-methylpentanoate (rxn45268)
- ATP + L-Isoleucine + ILE-tRNAs <=> PPi + AMP (rxn48235, EC 6.1.1.5)
- 2 O2 + L-Isoleucine + 2 reduced [NADPH--hemoprotein reductase] <=> 3 H2O + CO2 + 2 H+ + 2-methylbutanal oxime + 2 oxidized [NADPH--hemoprotein reductase] (rxn49831)
- O2 + L-Isoleucine + reduced [NADPH--hemoprotein reductase] <=> H2O + 2 H+ + 2-(hydroxyamino)-3-methylpentanoate + oxidized [NADPH--hemoprotein reductase] (rxn49958)
- O2 + 2-Oxoglutarate + L-Isoleucine => CO2 + Succinate + 3(1)-hydroxy-L-isoleucine (rxn55551)
- 12 ATP + L-Glutamate + L-Lysine + L-Aspartate + Ornithine + L-Phenylalanine + L-Cysteine + L-Leucine + L-Histidine + L-Asparagine + 3 L-Isoleucine => H2O + 12 PPi + 12 AMP + 12 H+ + Bacitracin A (rxn56737)
- ATP + L-Isoleucine + a holo-PCP domain within [AprK NRPS] <=> PPi + AMP + L-isoleucinyl-[PCP domain within AprK NRPS] (rxn58330)